GRIK4: pathway-derived functional interactions
Reactome functional interaction network. Organism: Homo sapiens.

- GRIK4 acts on [catalysis] RAC1, RHOG, RHOJ, RHOQ.
- GRIK4 is functionally linked, without direction, to [same complex, shared input] HTT.
- GRIK4 is functionally linked, without direction, to [same complex] DLG3, DLG4, GRIK1, GRIK2, GRIK3, GRIN1, GRIN2A, GRIN2B, GRIN2C, GRIN2D, GRIN3A, HAP1.